An enzyme

Reaction:
sedoheptulose 7-phosphate + D-glyceraldehyde 3-phosphate = D-ribose 5-phosphate + D-xylulose 5-phosphate

Reactions in KEGG:
D-Fructose 6-phosphate + D-Glyceraldehyde 3-phosphate <=> D-Erythrose 4-phosphate + D-Xylulose 5-phosphate (R01067)
beta-D-Fructose 6-phosphate + D-Glyceraldehyde 3-phosphate <=> D-Erythrose 4-phosphate + D-Xylulose 5-phosphate (R01830)
Aminofructose 6-phosphate + D-Ribose 5-phosphate <=> Iminoerythrose 4-phosphate + Sedoheptulose 7-phosphate (R06590)
D-Xylulose 5-phosphate + Thiamin diphosphate <=> alpha,beta-Dihydroxyethyl-TPP + D-Glyceraldehyde 3-phosphate (R06861)
Sedoheptulose 7-phosphate + Thiamin diphosphate <=> alpha,beta-Dihydroxyethyl-TPP + D-Ribose 5-phosphate (R06863)
Sedoheptulose 7-phosphate + D-Glyceraldehyde 3-phosphate <=> D-Ribose 5-phosphate + D-Xylulose 5-phosphate (R01641)

Substrates:
sedoheptulose 7-phosphate; D-glyceraldehyde 3-phosphate

Products:
D-ribose 5-phosphate; D-xylulose 5-phosphate

Pathways:
Pentose phosphate pathway (map00030)
Carbon fixation in photosynthetic organisms (map00710)
Biosynthesis of ansamycins (map01051)
Metabolic pathways (map01100)
Biosynthesis of secondary metabolites (map01110)
Microbial metabolism in diverse environments (map01120)

Name of this enzyme: transketolase
EC 2.2.1.1
Class: Transferases > Transferring aldehyde or ketonic groups > Transketolases and transaldolases
Systematic name: sedoheptulose-7-phosphate:D-glyceraldehyde-3-phosphate glycolaldehydetransferase
Also called: glycolaldehydetransferase

Comment:
A thiamine-diphosphate protein. Wide specificity for both reactants, e.g. converts hydroxypyruvate and R-CHO into CO2 and R-CHOH-CO-CH2OH. The enzyme from the bacterium Alcaligenes faecalis shows high activity with D-erythrose 4-phosphate as acceptor.

Orthologs:
transketolase (tktA, tktB, K00615): human TKT, TKTL1, TKTL2; budding yeast TKL2, TKL1; Arabidopsis AT2G45290, AT3G60750; E. coli tktB, tktA

History:
EC 2.2.1.1 created 1961

References:
DE LA HABA G et al. Crystalline transketolase from bakers' yeast: isolation and properties. J Biol Chem 214:409-26 (1955) PMID:14367398
Domagk GF and Horecker BL. Fructose and erythrose metabolism in Alcaligenes faecalis. Arch Biochem Biophys 109:342-349 (1965)
HORECKER BL et al. The role of xylulose 5-phosphate in the transketolase reaction. J Biol Chem 223:1009-19 (1956) PMID:13385248
Racker E. Transketolase. In: Boyer PD, Lardy H, Myrback K (eds). The Enzymes. 2nd ed. Vol. 5. New York: Academic Press; 1961. p. 397-412.
